Reaction: dTDP-4-amino-4,6-dideoxy-D-galactose + 2-Oxoglutarate <-> L-Glutamate + dTDP-4-dehydro-6-deoxy-D-galactose (SABIO-RK)